Tricarboxylic acid cycle in Leptospira interrogans serogroup Icterohaemorrhagiae serovar Lai (strain 56601)

Class: Carbohydrate metabolism

Sub-pathway: (S)-malate from fumarate
Step 1 of 1: Fumarate hydratase class II, gene fumC (LA_0185), UniProt Q8F9L0, EC 4.2.1.2
  (S)-malate = fumarate + H2O [RHEA:12460]
  Location: Cytoplasm
  Function: Involved in the TCA cycle. Catalyzes the stereospecific interconversion of fumarate to L-malate.
  Evidence for the pathway: by sequence model

Sub-pathway: succinate from succinyl-CoA (ligase route)
Step 1 of 1: Succinate--CoA ligase [ADP-forming] subunit beta, gene sucC (LA_1102), UniProt Q8F746, EC 6.2.1.5
  succinyl-CoA + ADP + phosphate => succinate + ATP + CoA [RHEA:17661]
  succinyl-CoA + GDP + phosphate => GTP + succinate + CoA [RHEA:22120]
  Cofactors: Mg(2+)
  Evidence for the pathway: by sequence model
